Organism: Homo sapiens
Source: CollecTRI
Content: signed transcription factor to target gene interactions collected from curated and text-mined resources

Activated targets (1):
- CD14 (CD14 molecule): GEREDB; PMID 16019559

Targets with no sign in the literature, counted as activated by default (2):
- AICDA (activation induced cytidine deaminase): ExTRI; PMID 19363484, 20855884, 23181348
- TNFSF13 (TNF superfamily member 13): ExTRI; PMID 23178148

Transcription factor: HOXC4 (homeobox C4)
